MNXR152254: UDP-galactose 4-epimerase

Reaction: UDP-alpha-D-galactose (MNXM1104754) = UDP-alpha-D-glucose (MNXM1364019)
Mass and charge balanced.
EC numbers: 5.1.3.2 (UDP-glucose 4-epimerase)

The same reaction in each source database:
- BiGG GALE_h (UDP-galactose 4-epimerase): UDPgalactose = UDPglucose
- BiGG UDPG4E (UDPglucose 4-epimerase): UDPgalactose = UDPglucose
- BiGG UDPG4Ex (UDPglucose 4-epimerase): UDPgalactose = UDPglucose
- KEGG R00291 (UDP-glucose 4-epimerase; UDP-alpha-D-glucose 4-epimerase): UDP-glucose <=> UDP-alpha-D-galactose
- MetaCyc UDPGLUCEPIM-RXN: UDP-alpha-D-glucose <=> UDP-alpha-D-galactose
- Rhea 22168: UDP-alpha-D-glucose = UDP-alpha-D-galactose
- SABIO-RK 70: UDPglucose = UDPgalactose
- SABIO-RK 8974: UDP-D-glucose = UDP-D-galactose
- ModelSEED rxn00214 (UDP-glucose 4-epimerase; 4-epimerase; Galactowaldenase; R00291; UDP-D-galactose 4-epimerase; UDP-alpha-D-glucose 4-epimerase; UDP-galactose 4-epimerase; UDP-glucose epimerase; UDPG-4-epimerase; UDPglucose 4-epimerase; UDPglucose4-epimerase; Uridine diphosphate galactose 4-epimerase; Uridine diphospho-galactose-4-epimerase; uridine diphosphate galactose 4-epimerase; uridine diphosphate glucose 4-epimerase; uridine diphospho-galactose-4-epimerase; uridine diphosphoglucose 4-epimerase; uridine diphosphoglucose epimerase): UDP-glucose = UDP-galactose
- ModelSEED rxn27412 (UDP-glucose epimerase; 4-epimerase; UDP-D-galactose 4-epimerase; UDP-galactose 4-epimerase; UDP-glucose 4-epimerase; UDPG-4-epimerase; UDPGLUCEPIM-RXN.c; galactowaldenase; uridine diphosphate galactose 4-epimerase; uridine diphosphate glucose 4-epimerase; uridine diphospho-galactose-4-epimerase; uridine diphosphoglucose 4-epimerase; uridine diphosphoglucose epimerase): UDP-GLUCOSE = UDP-galactose
- ModelSEED rxn33514 (UDP-glucose 4-epimerase; 4-epimerase; Galactowaldenase; UDP-D-galactose 4-epimerase; UDP-alpha-D-glucose 4-epimerase; UDP-galactose 4-epimerase; UDP-glucose epimerase; UDPG-4-epimerase; UDPglucose 4-epimerase; UDPglucose4-epimerase; Uridine diphosphate galactose 4-epimerase; Uridine diphospho-galactose-4-epimerase; rxn1595_g; uridine diphosphate galactose 4-epimerase; uridine diphosphate glucose 4-epimerase; uridine diphospho-galactose-4-epimerase; uridine diphosphoglucose 4-epimerase; uridine diphosphoglucose epimerase): UDP-glucose = UDP-galactose
- ModelSEED rxn33931 (UDPGLUCEPIM-RXN.d.maizeexp.CPD-12575; 4-epimerase; Galactowaldenase; UDP-D-galactose 4-epimerase; UDP-alpha-D-glucose 4-epimerase; UDP-galactose 4-epimerase; UDP-glucose 4-epimerase; UDP-glucose epimerase; UDPG-4-epimerase; UDPglucose 4-epimerase; UDPglucose4-epimerase; Uridine diphosphate galactose 4-epimerase; Uridine diphospho-galactose-4-epimerase; uridine diphosphate galactose 4-epimerase; uridine diphosphate glucose 4-epimerase; uridine diphospho-galactose-4-epimerase; uridine diphosphoglucose 4-epimerase; uridine diphosphoglucose epimerase): UDP-glucose = UDP-galactose
- ModelSEED rxn37863 (Galactowaldenase; 4-epimerase; UDP-D-galactose 4-epimerase; UDP-alpha-D-glucose 4-epimerase; UDP-galactose 4-epimerase; UDP-glucose 4-epimerase; UDP-glucose epimerase; UDPG-4-epimerase; UDPGLUCEPIM-RXN.c.araexp.CPD-12575; UDPglucose 4-epimerase; UDPglucose4-epimerase; Uridine diphosphate galactose 4-epimerase; Uridine diphospho-galactose-4-epimerase; uridine diphosphate galactose 4-epimerase; uridine diphosphate glucose 4-epimerase; uridine diphospho-galactose-4-epimerase; uridine diphosphoglucose 4-epimerase; uridine diphosphoglucose epimerase): UDP-glucose = UDP-galactose
- ModelSEED rxn38825 (UDPGLUCEPIM-RXN.d; 4-epimerase; UDP-D-galactose 4-epimerase; UDP-galactose 4-epimerase; UDP-glucose 4-epimerase; UDP-glucose epimerase; UDPG-4-epimerase; galactowaldenase; uridine diphosphate galactose 4-epimerase; uridine diphosphate glucose 4-epimerase; uridine diphospho-galactose-4-epimerase; uridine diphosphoglucose 4-epimerase; uridine diphosphoglucose epimerase): UDP-GLUCOSE = UDP-galactose
- ModelSEED rxn38826 (UDPGLUCEPIM-RXN.n; 4-epimerase; UDP-D-galactose 4-epimerase; UDP-galactose 4-epimerase; UDP-glucose 4-epimerase; UDP-glucose epimerase; UDPG-4-epimerase; galactowaldenase; uridine diphosphate galactose 4-epimerase; uridine diphosphate glucose 4-epimerase; uridine diphospho-galactose-4-epimerase; uridine diphosphoglucose 4-epimerase; uridine diphosphoglucose epimerase): UDP-GLUCOSE = UDP-galactose
- ModelSEED rxn38827 (UDPGLUCEPIM-RXN.n.maizeexp.CPD-12575; 4-epimerase; Galactowaldenase; UDP-D-galactose 4-epimerase; UDP-alpha-D-glucose 4-epimerase; UDP-galactose 4-epimerase; UDP-glucose 4-epimerase; UDP-glucose epimerase; UDPG-4-epimerase; UDPglucose 4-epimerase; UDPglucose4-epimerase; Uridine diphosphate galactose 4-epimerase; Uridine diphospho-galactose-4-epimerase; uridine diphosphate galactose 4-epimerase; uridine diphosphate glucose 4-epimerase; uridine diphospho-galactose-4-epimerase; uridine diphosphoglucose 4-epimerase; uridine diphosphoglucose epimerase): UDP-glucose = UDP-galactose
- ModelSEED rxn38828 (UDPGLUCEPIM-RXN.r; 4-epimerase; UDP-D-galactose 4-epimerase; UDP-galactose 4-epimerase; UDP-glucose 4-epimerase; UDP-glucose epimerase; UDPG-4-epimerase; galactowaldenase; uridine diphosphate galactose 4-epimerase; uridine diphosphate glucose 4-epimerase; uridine diphospho-galactose-4-epimerase; uridine diphosphoglucose 4-epimerase; uridine diphosphoglucose epimerase): UDP-GLUCOSE = UDP-galactose
- ModelSEED rxn38829 (UDPGLUCEPIM-RXN.r.maizeexp.CPD-12575; 4-epimerase; Galactowaldenase; UDP-D-galactose 4-epimerase; UDP-alpha-D-glucose 4-epimerase; UDP-galactose 4-epimerase; UDP-glucose 4-epimerase; UDP-glucose epimerase; UDPG-4-epimerase; UDPglucose 4-epimerase; UDPglucose4-epimerase; Uridine diphosphate galactose 4-epimerase; Uridine diphospho-galactose-4-epimerase; uridine diphosphate galactose 4-epimerase; uridine diphosphate glucose 4-epimerase; uridine diphospho-galactose-4-epimerase; uridine diphosphoglucose 4-epimerase; uridine diphosphoglucose epimerase): UDP-glucose = UDP-galactose
- ModelSEED rxn45945: UDP-glucose = UDP-D-galactopyranose
- VMH UDPG4E: UDPglucose => UDP-D-galactose(2-)
